EC 1.1.1.241: 6-endo-hydroxycineole dehydrogenase

Class: Oxidoreductases (EC 1.-.-.-) > Acting on the CH-OH group of donors (EC 1.1.-.-) > With NAD(+) or NADP(+) as acceptor (EC 1.1.1.-)
Reaction catalysed:
- 2-exo-hydroxy-1,8-cineole + NAD(+) = 6-oxocineole + NADH + H(+)
Rhea reactions: 2-exo-hydroxy-1,8-cineole + NAD(+) = 6-oxocineole + NADH + H(+) (RHEA:11736)
